lztfl1 (ZFIN:ZDB-GENE-030131-945)
GO-CAM causal activity model. Organism: Danio rerio.

Annotated activities:
- lztfl1 acts causally upstream of or within negative regulation of smoothened signaling pathway [direct assay: PMID 31293455]
Other statements:
- lztfl1 (located in cytoplasm) [direct assay: PMID 31293455]
- lztfl1 (located in nucleus) [direct assay: PMID 31293455]